# PKR2
Class: G protein-coupled receptor
Family: Prokineticin receptors
Genes: human PROKR2; mouse Prokr2; rat Prokr2

Ligands:
- Endogenous: prokineticin-1 [PROK1] (agonist, full agonist; pIC50 7.1-7.3; human; PMID 12054613, 15772293)
- Endogenous: prokineticin-2 [PROK2] (agonist, full agonist; pIC50 8.1-8.2; human; PMID 12054613, 15772293)
- Endogenous: prokineticin-2β [PROK2] (agonist, full agonist; pIC50 6.0; human; PMID 15772293)
- MIT1 (agonist, full agonist; pIC50 9.2; human; PMID 12054613)
- [125I]BH-MIT1 (agonist; pIC50 9.2; human; PMID 12054613)
- PKR-A (antagonist, selective; pIC50 7.3-7.4; human; PMID 22431614)
- triazine compound PC1 (antagonist; pKi 5.8; human; PMID 19006379)
- triazine compound PC10 (antagonist; pIC50 5.9; human; PMID 21421710)

Rank order of potency: prokineticin-2 > prokineticin-1 > prokineticin-2β (Human)
Rank order of potency: prokineticin-2 > prokineticin-1 > prokineticin-2β (Mouse)
Rank order of potency: prokineticin-2 > prokineticin-1 > prokineticin-2β (Rat)